Automatic matches of the figure's words to Homo sapiens gene names (unchecked): EGF, IL2, FUSE

Caption: Intoxification Pathway. The figure shows the intoxification of Pseudomonas aeruginosa exotoxin A (PE)-based EGFR-targeted bispecific angiotoxin (eBAT) and DTIL2 (Ontak). Regarding eBAT, since the native binding domain has been removed, the molecule binds via epidermal growth factor (EGF) and/or amino-terminal fragment (ATF) to epidermal growth factor receptor (EGFR) and urokinase-type plasminogen activator receptor (uPAR), respectfully. eBAT is internalized in endocytotic vesicles. The toxin contains a natural translocation region (T), translocates the membrane, and is released, where it either traffics to the Golgi or continues to lysosomes for terminal degradation. In the Golgi, PE that is engineered to express C-terminal KDEL encounters KDEL receptors, giving cause to transport PE to the endoplasmic reticulum in a retrograde manner. The toxin fragment containing the catalytic domain is subsequently transported into the cytosol, where it catalyzes the ADP-ribosylation of elongation-2 factor, a vital component of protein synthesis. This is a catastrophic ribosomal event that results in cellular apoptotic cell death. DTIL-2 follows a very similar mechanism of action but is internalized in acidified vesicles.
Paper: Bispecific Targeting of EGFR and Urokinase Receptor (uPAR) Using Ligand-Targeted Toxins in Solid Tumors. Felix Oh, et al. Biomolecules. 2020 Jun;10(6):956. PMC7356355, Figure 1
Pathway figure: Intoxification Pathway
